PHKA1 (phosphorylase kinase, alpha 1 (muscle))
Signalling relations curated in SPIKE. Organism: Homo sapiens.

Member of: PHKA (family)